Siderophores of catechol family (SEED subsystem)

Functional roles, each with the reactions it catalyses.

Isochorismate synthase (EC 5.4.4.2)
  rxn01258: Chorismate <=> Isochorismate
Isochorismate synthase (EC 5.4.4.2) of siderophore biosynthesis
  rxn01258: Chorismate <=> Isochorismate
Menaquinone-specific isochorismate synthase (EC 5.4.4.2)
  rxn01258: Chorismate <=> Isochorismate
Isochorismatase (EC 3.3.2.1)
  rxn02177: H2O + Isochorismate => Pyruvate + 2,3-Dihydroxy-2,3-dihydrobenzoate
Isochorismatase (EC 3.3.2.1) [enterobactin] siderophore
  rxn02177: H2O + Isochorismate => Pyruvate + 2,3-Dihydroxy-2,3-dihydrobenzoate
2,3-dihydro-2,3-dihydroxybenzoate dehydrogenase (EC 1.3.1.28) [enterobactin] siderophore
  rxn01094: NAD + 2,3-Dihydroxy-2,3-dihydrobenzoate => NADH + H+ + 2,3-Dihydroxybenzoate
2,3-dihydroxybenzoate-AMP ligase (EC 2.7.7.58) [enterobactin] siderophore
  rxn01093: ATP + H+ + 2,3-Dihydroxybenzoate <=> PPi + (2,3-Dihydroxybenzoyl)adenylate

Class: Experimental Subsystems